DPM3 (Homo sapiens): relations recorded in Recon X
The pairs below are inferred automatically from reactions and complexes. Any citations are for those, not for the pair itself.

DPM3 catalyses a step that precedes the step catalysed by ALG10 [PMID 11420690].
DPM3 controls consumption of (alpha-D-mannosyl)5-beta-D-mannosyldiacetylchitobiosyldiphosphodolichol [PMID 11420690]; dolichyl D-mannosyl phosphate [PMID 11420690].
DPM3 controls production of (alpha-D-mannosyl)6-beta-D-mannosyl-diacetylchitobiosyldiphosphodolichol [PMID 11420690]; dolichyl phosphate(2-) [PMID 11420690].
DPM3 is in a complex with DPM1 [PMID 10835346, 14681455, 28616799]; DPM2 [PMID 10835346, 14681455, 28616799].